Cilium organization enabled by chek2 Drer
Organism: Danio rerio
Type: Gene Ontology causal activity model

Activities:
1. activity of chek2 [PMID 42169006]
   is causally upstream of or within cilium organization [PMID 42169006]

Gene products: chek2